PADI4 (Homo sapiens): relations recorded in HumanCyc
The pairs below are inferred automatically from reactions and complexes. Any citations are for those, not for the pair itself.

PADI4 catalyses a step that follows the step catalysed by ADPRH [PMID 10488123]; KDM3A [PMID 10488123, 16603237, 27337104]; KDM5C [PMID 10488123, 27337104]; KDM6B [PMID 10488123, 27337104]; PARK7 [PMID 10488123, 25416785].
PADI4 catalyses a step that precedes the step catalysed by CPS1 [PMID 6249820, 7248316, 10488123]; GLUL [PMID 8551033, 9359847, 10488123]; GMPR [PMID 10488123]; GMPR2 [PMID 10488123]; GNPDA1 [PMID 10488123]; GNPDA2 [PMID 10488123].